RER2, Rer2p (Saccharomyces cerevisiae S288c)

Lipid-related gene in the LIPID MAPS Proteome Database (LMP006949). Gene ID 852287. UniProt P35196.

Synonyms: -
Alternate names: Rer2p
EC Number: 2.5.1.87
Catalytic Activity: (2E,6E)-farnesyl diphosphate + n isopentenyl diphosphate = n diphosphate + ditrans,polycis-polyprenyl diphosphate (n = 10-55). {ECO:0000269 PubMed:25066056, ECO:0000269 PubMed:9858571}.
Function: With NUS1, forms the dehydrodolichyl diphosphate syntase (DDS) complex, an essential component of the dolichol monophosphate (Dol-P) biosynthetic machinery. Adds multiple copies of isopentenyl pyrophosphate (IPP) to farnesyl pyrophosphate (FPP) to produce dehydrodolichyl diphosphate (Dedol-PP), a precusrosor of dolichol which is utilized as a sugar carrier in protein glycosylation in the endoplasmic reticulum (ER). {ECO:0000269 PubMed:11442630, ECO:0000269 PubMed:17345630}.
Induction: Mainly expressed in the early logarithmic phase. {ECO:0000269 PubMed:11442630}.
Pathway: Protein modification; protein glycosylation. {ECO:0000305}.
Similarity: Belongs to the UPP synthase family. {ECO:0000305}.
Subcellular Location: Endoplasmic reticulum membrane {ECO:0000269 PubMed:11442630}; Peripheral membrane protein {ECO:0000269 PubMed:11442630}.
Subunit: Forms an active dehydrodolichyl diphosphate syntase complex with NUS1. {ECO:0000303 PubMed:25066056}.
KEGG pathways: Biosynthesis of secondary metabolites; Terpenoid backbone biosynthesis
Reactome pathways: Synthesis of Dolichyl-phosphate
GO function: dehydrodolichyl diphosphate synthase activity (IDA); prenyltransferase activity (IDA)
GO process: dolichol biosynthetic process (IDA); ER to Golgi vesicle-mediated transport (IMP); protein glycosylation (IDA)
GO component: endoplasmic reticulum (IDA); lipid particle (IDA); membrane (IEA)
Domains: Decaprenyl diphosphate synthase-like; Di-trans-poly-cis-decaprenylcistransferase-like, conserved site